Organism: Homo sapiens

Steps in order:

Reaction 1: Mechanoelectrical transduction (MET) channel transports cations from the extracellular region into the cytosol of stereocilia of inner hair cell
Reaction: Ca2+ [extracellular region] + K+ [extracellular region] => Ca2+ [cytosol] + K+ [cytosol]
Enzyme or catalyst: MET channel:Tip link:USH1C:USH1G:MYO7A:cytoskeleton (IHC) [plasma membrane], mechanosensitive monoatomic cation channel activity (active unit: MET channel)
Activated by: STRC [extracellular region]
The mechanoelectrical transduction (MET) channels located at the tips of stereocilia on the apical surface of inner hair cells are opened by mechanical force exerted on the channels by CDH23:PCDH15 tip links that connect the apex of the shorter stereocilium with the side of the taller stereocilium (inferred from mouse homologs and rat homologs). A CDH23 dimer is connected to the cytoskeleton of a taller stereocilium via USH1C (Harmonin), USH1G (SANS), and MYO7A (MYOVIIA) (inferred from mouse homologs). By a calcium-dependent interaction, a CDH23 dimer on the side of a taller stereocilium is bound to a PCDH15 dimer on the apex of a shorter stereocilium that interacts, possibly via LHFPL5, with a MET channel on the shorter stereocilium (inferred from mouse homologs). The MET complex contains at least TMC1 or TMC2, TMIE, CIB2, and LHFPL5, with which PCDH15 interacts (inferred from mouse homologs). The actual pore-forming units of the complex have not yet been identified with certainty. Deflection of the stereocilia by sound causes increased tension on CDH23:PCDH15, resulting in an increased probability of the open state of the MET channel (inferred from mouse homologs and rat homologs). The MET channel is relatively non-specific for cations and allows calcium ions and potassium ions to pass from the extracellular scala media to the cytosol of the inner hair cell (inferred from mouse homologs and rat homologs). The resulting depolarization of the cell eventually results in glutamate-mediated activation of myelinated afferent neurons of the cochlear nerve.
Where:
  MET channel:Tip link:USH1C:USH1G:MYO7A:cytoskeleton (IHC) = complex of USH1C:USH1G:MYO7A, Inner hair cell stereocilium cytoskeleton, 2 MET channel, Tip link
  USH1C:USH1G:MYO7A = complex of USH1G, MYO7A, USH1C
  Inner hair cell stereocilium cytoskeleton = complex of ACTB:ACTG1:SPTAN1:SPTBN1, Stereocilium rootlet, Inner hair cell stereocilium tip, Stereocilium shaft
  ACTB:ACTG1:SPTAN1:SPTBN1 = complex of SPTAN1, F-Actin, f-actin, SPTBN1, EPB41L3
  Stereocilium rootlet = complex of XIRP2, SPTAN1, F-Actin, TRIOBP-4, TRIOBP-5, f-actin, SPTBN1, PJVK
  Inner hair cell stereocilium tip = complex of TWF2, ESPN, MYO3B, f-actin, ESPNL, MYO3A, F-Actin, MYO15A, CASK, F-actin capping protein, WHRN, EPS8, EPS8L2
  F-actin capping protein = complex of CAPZB, CAPZA
  CAPZA = any of CAPZA1, CAPZA2
  Stereocilium shaft = complex of FSCN2, p-T564-RDX, GRXCR1, XIRP2, CLIC5, GRXCR2, f-actin, PLS1, p-T567-EZR, EPB41L1, TPRN, p-T558-MSN, F-Actin, TWF1, MYH9, MYO7A, MYO1C, RIPOR2
  p-T564-RDX: with O-phospho-L-threonine at 564
  p-T567-EZR: with O-phospho-L-threonine at 567
  p-T558-MSN: with O-phospho-L-threonine at 558
  MET channel = complex of CIB2, TMIE, TMC1,2, LHFPL5
  TMC1,2 = any of TMC1, TMC2
  Tip link = complex of CDH23 dimer, PCDH15 dimer
  CDH23 dimer = complex of 2 CDH23
  PCDH15 dimer = complex of 2 PCDH15
Next: step 2, step 3, step 7, step 6, step 5

Reaction 2: CACNA1D:CACNA2D2:CACNB2 (Cav1.3 channel) transports Ca2+ into the cytosol of an inner hair cell
Reaction: Ca2+ [extracellular region] => Ca2+ [cytosol]
Enzyme or catalyst: CACNA1D:CACNB2:CACA2D2 [plasma membrane], voltage-gated calcium channel activity involved in positive regulation of presynaptic cytosolic calcium levels (active unit: CACNA1D)
Activated by: CABP1 {N-myristoylglycine at 2, S-palmitoyl-L-cysteine at 4} [plasma membrane] | CABP2 {N-myristoylglycine at 2} [plasma membrane] | K+ [cytosol]
Voltage-gated L-type Cav1.3 calcium channels comprising CACNA1D:CACNA2D2:CACNB2 open in response to depolarization of the inner hair cell (IHC) caused by an influx of cations (calcium and potassium) through mechanoelectrical transduction (MET) channels in the apical stereocilia (inferred from mouse homologs). The calcium channels are located on the basolateral surface of the IHCs in close proximity to cytoplasmic ribbon structures that temporarily anchor and cluster glutamate vesicles near the inner face of the plasma membrane (inferred from mouse homologs). The proximity between the Cav1.3 calcium channels and the ribbon structures allows a small number (about 10) of calcium channels to produce high localized concentrations of Ca2+ near the site of glutamate release (inferred from mouse homologs).
Where:
  CACNA1D:CACNB2:CACA2D2 = complex of CACNA2D2(19-1150), CACNB2, CACNA1D
Next: step 4, step 3

Reaction 3: ATP2B2-wa (PMCA2-wa) transports Ca2+ from the cytosol to the extracellular region
Reaction: Ca2+ [cytosol] + ATP [cytosol] => Ca2+ [extracellular region] + ADP [cytosol] + Pi [cytosol]
Enzyme or catalyst: ATP2B2 isoform wa [plasma membrane], P-type calcium transporter activity (EC 7.2.2.10)
ATP2B2 (wa isoform) is located in the plasma membrane of stereocilia bundles of inner hair cells and outer hair cells and transports calcium ions from the cytosol to the extracellular region with concomitant hydrolysis of ATP (Ficarella et al. 2007, Giacomello et al. 2011, and observed in rat and mouse). ATP2B2 appears to facilitate an efflux of calcium ions that enter the stereocilia during depolarization caused by the opening of the mechanoelectrical transduction channel, hence ATP2B2 plays a role in repolarization of the cell (Ficarella et al. 2007, Giacomello et al. 2011, and observed in rat and mouse).
Evidence (PubMed): 17234811, 22047666

Reaction 4: Exocytosis of glutamate from cochlear inner hair cell
Reaction: Ca2+ [cytosol] + t-SNARE [plasma membrane] + Glutamate loaded vesicle:BSN:RIBEYE:PICCOLINO [cytosol] => L-Glu [extracellular region] + Glutamate depleted vesicle:Ca2+:SNAP25:STX1A [plasma membrane] + BSN:RIBEYE:PICCOLINO [cytosol]
An influx of calcium ions into the inner hair cell (IHC) activates exocytosis of glutamate from vesicles docked near ribbon structures on the inner face of the plasma membrane (inferred from mouse homologs). Glutamate vesicles of IHCs have Otoferlin (OTOF) rather than a synaptotagmin on their surfaces as a calcium sensitive trigger for fusion with the plasma membrane (inferred from the mouse homolog). Otoferlin interacts with the SNARE proteins STX1A and SNAP25 on the plasma membrane (inferred from mouse homologs). The ribbon structure contains RIBEYE (a splice variant of CTBP2, Schmitz et al. 2000), PICCOLINO (a short variant of PICCOLO, inferred from the mouse homolog), and BASSOON (inferred from the mouse homolog), which links the structure to the plasma membrane, colocalizes calcium channels and vesicles, and promotes replenishment of vesicles (inferred from mouse homologs).
Where:
  t-SNARE = complex of STX1A, SNAP25 {S-palmitoyl-L-cysteine at 85, S-palmitoyl-L-cysteine at 88, S-palmitoyl-L-cysteine at 90, S-palmitoyl-L-cysteine at 92}
  Glutamate loaded vesicle:BSN:RIBEYE:PICCOLINO = complex of Glutamate loaded synaptic vesicle (cochlear inner hair cell), BSN:RIBEYE:PICCOLINO
  Glutamate loaded synaptic vesicle (cochlear inner hair cell) = complex of VAMP2, DNAJC5, SYN1, L-Glutamate, OTOF, Rab3A, SYP, 2 SLC17A8
  BSN:RIBEYE:PICCOLINO = complex of RIBEYE (CTBP2), BSN, PCLO
  L-Glu = L-glutamate(1-)
  Glutamate depleted vesicle:Ca2+:SNAP25:STX1A = complex of Ca2+, t-SNARE, Glutamate depleted synaptic vesicle (cochlear inner hair cell)
  Glutamate depleted synaptic vesicle (cochlear inner hair cell) = complex of VAMP2, DNAJC5, SYN1, OTOF, Rab3A, SYP, SLC17A8
Evidence (PubMed): 11163272

Reaction 5: KCNQ4 transports K+ from the cytosol to the extracellular region
Reaction: K+ [cytosol] => K+ [extracellular region]
Enzyme or catalyst: KCNQ4 tetramer [plasma membrane], voltage-gated potassium channel activity
KCNQ4 located on the basal membrane of outer hair cells (OHCs) and the basolateral membrane of inner hair cells (inferred from the mouse homolog) transports potassium ions along the concentration gradient from the cytosol to the extracellular region (Kubisch et al. 1999 and inferred from the mouse homolog). The resulting efflux of potassium is believed to be responsible for the I(K,n) current that plays a role in setting the resting potential of the cell and in repolarization of the cell. Absence of KCNQ4 causes increased depolarization and degeneration of OHCs (inferred from the mouse homolog).
Where:
  KCNQ4 tetramer = complex of 4 KCNQ4
Evidence (PubMed): 10025409

Reaction 6: KCNMA1:KCNMB1:LRRC52 transports K+ from the cytosol to the extracellular region
Reaction: K+ [cytosol] => K+ [extracellular region]
Enzyme or catalyst: KCNMA1:KCNMB1:LRRC52 [plasma membrane], voltage-gated potassium channel activity (active unit: KCNMA1)
BK potassium channels (KCNMA1:KCNMB1) are complexed with LRRC52 in inner hair cells (IHCs) (inferred from mouse homologs), which renders the channels sensitive to voltage but insensitive to calcium ions (inferred from mouse homologs). In response to depolarization of the cell caused by opening of the mechanoelectrical transduction (MET) channel, KCNMA1:KCNMB1:LRRC52 channels located in the collar region of the IHC open and transport potassium ions out of the cell, thereby participating in the repolarization of the IHC (inferred from mouse homologs).
Where:
  KCNMA1:KCNMB1:LRRC52 = complex of KCNMA1:KCNMB1, LRRC52
  KCNMA1:KCNMB1 = complex of 4 KCNMA1, 4 KCNMB1

Reaction 7: ATP2B1 (PMCA1) transports Ca2+ from the cytosol to the extracellular region
Reaction: Ca2+ [cytosol] + ATP [cytosol] => Ca2+ [extracellular region] + ADP [cytosol] + Pi [cytosol]
Enzyme or catalyst: ATP2B1 [plasma membrane], P-type calcium transporter activity (EC 7.2.2.10)
ATP2B1 (PMCA1) located in the basolateral membrane of inner hair cells transports calcium ions from the cytosol to the extracellular region with concomitant hydrolysis of ATP (inferred from the rat homolog). The efflux of calcium ions is believed to participate in repolarization of the cell.

Participating genes (67): ATP2B1, ATP2B2, BSN, CABP1, CABP2, CACNA1D, CACNA2D2, CACNB2, CAPZA1, CAPZA2, CAPZB, CASK, CDH23, CIB2, CLIC5, CTBP2, DNAJC5, EPB41L1, EPB41L3, EPS8, EPS8L2, ESPN, ESPNL, EZR, FSCN2, GRXCR1, GRXCR2, KCNMA1, KCNMB1, KCNQ4, LHFPL5, LRRC52, MSN, MYH9, MYO15A, MYO1C, MYO3A, MYO3B, MYO7A, OTOF, PCDH15, PCLO, PJVK, PLS1, RAB3A, RDX, RIPOR2, SLC17A8, SNAP25, SPTAN1, SPTBN1, STRC, STX1A, SYN1, SYP, TMC1, TMC2, TMIE, TPRN, TRIOBP, TWF1, TWF2, USH1C, USH1G, VAMP2, WHRN, XIRP2

Pathway: Sensory processing of sound by inner hair cells of the cochlea
Reactome R-HSA-9662360; GO: sensory perception of sound (GO:0007605)

Parent pathway: Sensory processing of sound

Inner hair cells (IHCs) of the cochlea transduce sound waves into an ionic (mainly potassium) current that leads to exocytosis of glutamate from the IHC and activation of postsynaptic type I afferent fibers of the radial ganglion (reviewed in Meyer and Moser 2010, Moser and Vogl 2016, Fettiplace 2017). IHCs have stereocilia on their apical surface that are arranged in rows of increasing height, a "staircase" arrangement. Stereocilia of different rows are connected by a tip link comprising a CDH23 dimer on the taller stereocilium bound to a PCDH15 dimer on the shorter stereocilium. PCDH15 interacts with LHFPL5, an auxiliary subunit of the mechanoelectrical transduction channel (MET channel, also called the mechanotransduction channel), which contains at least TMC1 (adults) or TMC2 (newborns), TMIE, and the auxiliary subunits LHFPL5 and CIB2 (reviewed in Fettiplace and Kim 2014, Fettiplace 2016).
Deflection of the stereocilia by sound waves creates tension on the tip link that increases the open probability of the MET channel, which then transports calcium and potassium ions from the scala media into the IHC, depolarizing the IHC (reviewed in Fettiplace 2017). The potassium channel KCNQ4 located in the neck region of the cell may also participate in depolarization. The depolarization of the IHC opens voltage-gated Cav1.3 channels (CACNA1D:CACA2D2:CACNB2) located in stripes near ribbon synapses on the basolateral surface of the IHC. The resulting localized influx of calcium ions activates exocytosis of glutamate into the synapse by an interaction between calcium and Otoferlin (OTOF) on glutamate-loaded vesicles in the IHC (reviewed in Wichmann 2015).
Ribbon synapses are characterized by a multiprotein complex, the ribbon, that contains at least BASSOON, RIBEYE (an isoform of CTBP2), and PICCOLINO (a small isoform of PICCOLO) and appears to act to transiently tether vesicles near the synapse and thereby increase the pool of readily releasable vesicles (reviewed in Safieddine et al. 2012, Wichman and Moser 2015, Pangrsic and Vogl 2018, Moser et al. 2020).
ATP2B1 calcium channels, ATP2B2 calcium channels, KCNMA1:KCNMB1:LRRC52 potassium channels, and basolateral KCNQ4 potassium channels transport cations out of the IHC and thereby act to repolarize the cell and limit the duration of the synaptic potentials (reviewed in Patuzzi 2011, Oak and Yi 2014).
Evidence (PubMed): 21536120, 24987009, 25874597, 28915323, 27410728, 31373863, 24925343, 26188105, 20802334, 30251250, 27635230, 22715884